Pathway figure: Schematic diagram of the JNK signaling pathway promoting cell death in ovarian cancer
Paper: The Jun N-terminal kinases signaling pathway plays a “seesaw” role in ovarian carcinoma: a molecular aspect. Yingyu Dou, et al. J Ovarian Res. 2019;12:99. PMC6802331, Fig. 1
Candidate Homo sapiens genes, from OCR of the figure and alias matching: BCL2, BAX, CASP9

Caption: A schematic diagram of the JNK signaling pathway promoting cell death in ovarian cancer. a Endoplasmic reticulum stress (ER), reactive oxygen species (ROS), and the Akt signaling pathway can regulate IER1 alpha, UPR and A SK1, thereby activating MKKK4/7 to regulate JNK signaling pathway activity, leading to autophagic cell death, mitochondrial pathway-mediated cell death and AP-1-induced apoptosis. Death-related antibodies mediate cell death. In addition, the JNK signaling pathway can regulate the expression of P27/P21 and cause cell cycle arrest. b SiRNA and the JNK related inhibitor WBZ_4, inhibit JNK1 expression and cell proliferation. c The JNK inhibitor SP600458 affects the JNK signaling pathway and destroys MMP, thereby enhancing the expression of PARP1 and Caspase-3 and, therefore, promoting cell death
